XMP biosynthesis via de novo pathway in Trypanosoma brucei brucei

Class: Purine metabolism

Sub-pathway: XMP from IMP
Step 1 of 1: Inosine-5'-monophosphate dehydrogenase, UniProt P50098, EC 1.1.1.205
  IMP + NAD(+) + H2O = XMP + NADH + H(+) [RHEA:11708]
  Cofactors: K(+)
  Regulation: Mycophenolic acid (MPA) is a non-competitive inhibitor that prevents formation of the closed enzyme conformation by binding to the same site as the amobile flap. In contrast, mizoribine monophosphate (MZP) is a competitive inhibitor that induces the closed conformation. MPA is a potent inhibitor of mammalian IMPDHs but a poor inhibitor of the bacterial enzymes. MZP is a more potent inhibitor of bacterial IMPDH.
  Location: Glycosome
  Evidence for the pathway: by sequence model
